EC 3.1.2.29: fluoroacetyl-CoA thioesterase

Reaction catalysed:
- fluoroacetyl-CoA + H2O = fluoroacetate + CoA + H(+)
Comments:
- Fluoroacetate is extremely toxic.
- It reacts with CoA to form fluoroacetyl-CoA, which substitutes for acetyl CoA and reacts with EC 2.3.3.1 to produce fluorocitrate, a metabolite of which binds very tightly to EC 4.2.1.3 and halts the TCA cycle.
- This enzyme hydrolyzes fluoroacetyl-CoA before it can react with citrate synthase, and thus confers fluoroacetate resistance on the organisms that produce it.
- It has been described in the poisonous plant Dichapetalum cymosum and the bacterium Streptomyces cattleya, both of which are fluoroacetate producers.
Class: Hydrolases (EC 3.-.-.-) > Acting on ester bonds (EC 3.1.-.-) > Thiolester hydrolases (EC 3.1.2.-)
Rhea reactions: fluoroacetyl-CoA + H2O = fluoroacetate + CoA + H(+) (RHEA:28542)

Swiss-Prot proteins (1 in 1 organisms):
- Streptantibioticus cattleyicolor (Streptomyces cattleya): flK (Q1EMV2)
